MNXR179276: 1.3.7.4-RXN

Reaction: biliverdin IXalpha (MNXM416) + Reduced-ferredoxins (MNXM681091) = OX-FERREDOXIN (MNXM588563) + (3Z)-phytochromobilin (MNXM733867)
Not balanced or not checked.
Compounds:
- biliverdin IXalpha (MNXM416; chebi:57991), C33H32N4O6, charge -2, SMILES C=CC1=C(C)/C(=C/C2=N/C(=C\C3=C(CCC(=O)[O-])C(C)=C(/C=C4\NC(=O)C(C)=C4C=C)N3)C(CCC(=O)[O-])=C2C)NC1=O
- Reduced-ferredoxins (MNXM681091; seedM:cpd28082), Fe2S2*8, charge 5, SMILES [*][*][Fe+2]1([*][*])S[Fe+3]([*][*])([*][*])S1
- OX-FERREDOXIN (MNXM588563; seedM:cpd27711)
- (3Z)-phytochromobilin (MNXM733867; chebi:57439), C33H34N4O6, charge -2, SMILES C=CC1=C(C)/C(=C/C2=N/C(=C\C3=C(CCC(=O)[O-])C(C)=C(/C=C4\NC(=O)[C@H](C)\C4=C\C)N3)C(CCC(=O)[O-])=C2C)NC1=O
EC numbers: 1.3.7.4 (phytochromobilin:ferredoxin oxidoreductase)

The same reaction in each source database:
- ModelSEED rxn30565 (1.3.7.4-RXN; reac_24): (3Z)-Phytochromobilin + OX-FERREDOXIN = Biliverdin + Reduced-ferredoxins
